Argininosuccinate synthase (gene ARGG, UniProt P13257, HMDBP12503); also called Citrulline--aspartate ligase

Organism: Methanosarcina barkeri
EC: 6.3.4.5
Domains: Arginosuc_synth (PF00764)

Reactions:
Adenosine triphosphate + Citrulline + L-Aspartic acid = Adenosine monophosphate + Pyrophosphate + Argininosuccinic acid (experimental data; R01954)

Pathways:
L-arginine biosynthesis

Associated metabolites:
Carbamoyl

Gene Ontology:
Biological process: arginine biosynthetic process
Cellular component: cytoplasm
Molecular function: ATP binding; argininosuccinate synthase activity

References:
PMID 3133361